Published model iAN840m: Threonine and Lysine Metabolism
Organism: an organism that the file does not name
12 reactions and 14 genes.
The model file names no subsystems; reactions are grouped by the subsystem or pathway that their identifiers have in BiGG, VMH, KEGG or MetaCyc, so a group may be only a fragment of its pathway.

1. aspartate_kinase, EC 2.7.2.4
   L Aspartate + ATP_C10H12N5O13P3 ⇌ 4 Phospho L aspartate + ADP_C10H12N5O10P2  (cytosol)
   Genes: lysC2 or metL or thrA

2. aspartate semialdehyde dehydrogenase, EC 1.2.1.11
   L Aspartate 4 semialdehyde + NADP+ + Phosphate_HO4P ⇌ 4 Phospho L aspartate + H_H + Nicotinamide adenine dinucleotide phosphate reduced  (cytosol)
   Genes: asd1 or asd2

3. diaminopimelate_decarboxylase, EC 4.1.1.20
   meso 2 6 Diaminoheptanedioate + H_H → CO2_CO2 + L Lysine  (cytosol)
   Genes: lysA

4. dihydrodipicolinate reductase (NADPH), EC 1.3.1.26
   2 3 Dihydrodipicolinate + H_H + Nicotinamide adenine dinucleotide phosphate reduced → NADP+ + 2 3 4 5 Tetrahydrodipicolinate  (cytosol)
   Genes: dapB

5. tetrahydropicolinate_succinylase, EC 2.3.1.117
   H2O_H2O + Succinyl CoA + 2 3 4 5 Tetrahydrodipicolinate → CoA + N Succinyl 2 L amino 6 oxoheptanedioate  (cytosol)
   Genes: dapD

6. succinyldiaminopimelate_transaminase, EC 2.6.1.17
   2 Oxoglutarate + N Succinyl LL 2 6 diaminoheptanedioate ⇌ L Glutamate + N Succinyl 2 L amino 6 oxoheptanedioate  (cytosol)
   Genes: YP0172

7. homoserine dehydrogenase (NADPH), EC 1.1.1.3
   L Homoserine + NADP+ ⇌ L Aspartate 4 semialdehyde + H_H + Nicotinamide adenine dinucleotide phosphate reduced  (cytosol)
   Genes: metL or thrA

8. dihydrodipicolinate_synthase
   L Aspartate 4 semialdehyde + Pyruvate_C3H3O3 → 2 3 Dihydrodipicolinate + 2 H2O_H2O + H_H  (cytosol)
   Genes: dapA

9. succinyl diaminopimelate desuccinylase, EC 3.5.1.18
   H2O_H2O + N Succinyl LL 2 6 diaminoheptanedioate → LL 2 6 Diaminoheptanedioate + Succinate_C4H4O4  (cytosol)
   Genes: dapE

10. diaminopimelate_epimerase, EC 5.1.1.7
   LL 2 6 Diaminoheptanedioate ⇌ meso 2 6 Diaminoheptanedioate  (cytosol)
   Genes: dapF

11. threonine_synthase, EC 4.2.3.1
   H2O_H2O + O Phospho L homoserine → Phosphate_HO4P + L Threonine  (cytosol)
   Genes: thrC

12. homoserine_kinase, EC 2.7.1.39
   ATP_C10H12N5O13P3 + L Homoserine → ADP_C10H12N5O10P2 + H_H + O Phospho L homoserine  (cytosol)
   Genes: thrB Closed in the default model.

Genes: asd1, asd2, lysC2, metL, thrA, lysA, dapF, dapB, dapA, thrB, dapE, YP0172, dapD, thrC